Regulon: Rmet_4647 regulon
Species: Ralstonia eutropha JMP134
Database: RegPrecise 3
Regulator family: LacI
Regulator locus tag: Reut_A1198
Regulog: Rmet_4647 - Ralstonia
Regulator type: Transcription factor
Regulation mode: repressor
Size: 8 genes in 2 operons
Method: comparative genomics reconstruction; positions are relative to the first gene's start codon

Regulated operons:
Operon Rmet_4645-PF00501-Rmet_4646-COG0372-PF02627-Rmet_4646-Rmet_4645
  Site: ATCTGAAAACGTTTTCCGAA at -66 (score 6.4)
  Rmet_4645 (Reut_A1197): Putative extra-cytoplasmic solute receptor
  PF00501 (Reut_A1196): AMP-dependent synthetase and ligase
  Rmet_4646 (Reut_A1195): Probable short-chain dehydrogenase
  COG0372 (Reut_A1194): Predicted citrate synthase
  PF02627 (Reut_A1193): Putative decarboxylase
  Rmet_4646 (Reut_A1192): Probable short-chain dehydrogenase
  Rmet_4645 (Reut_A1191): Putative extra-cytoplasmic solute receptor
Operon Rmet_4647
  Site: TTCGGAAAACGTTTTCAGAT at -108 (score 6.4)
  Rmet_4647 (Reut_A1198): Predicted transcriptional regulator, LacI family
